Possible Homo sapiens genes, matched automatically to the figure's text: EIF2AK2, KRAS, F11R, NRAS, HRAS

Caption: Schematic view of the infective cycle of reovirus. Initial infection occurs through interaction between the virion and junctional adhesion molecule 1 (JAM1) and sialic acid residues on the cell membrane (1). The virus is internalised in an endosomal compartment where it is partially digested to form the intermediate subviral particle (ISVP) (2). Viral double-stranded RNA (dsRNA) escapes for the endosome (3). In cells that contain normal wild-type RAS genes, the presence of dsRNA leads to phosphorylation of PKR (4) and subsequent activation of eIF2α (5). This in turn leads to shutdown of viral protein synthesis, thus aborting a productive infection (6). In contrast, in cells with mutant RAS or an activated Ras pathway, PKR remains in a hypophosphorylated form (7) and viral RNA species are able to direct synthesis and assembly of daughter virions (8).
Paper: Clinical trials with oncolytic reovirus: Moving beyond phase I into combinations with standard therapeutics. K.J. Harrington, et al. Cytokine Growth Factor Rev. ;21(0):91-98. PMC3915505, F1
Pathway figure: Schematic view of the infective cycle of reovirus
